A biochemical reaction

## Equation
(S)-Piperazine-2-carboxamide + H2O <=> (S)-Piperazine-2-carboxylate + Ammonia

## Compounds
* H2O (C00001, H2O)
* Ammonia (C00014, NH3)
* (S)-Piperazine-2-carboxamide (C19782, C5H11N3O)
* (S)-Piperazine-2-carboxylate (C19783, C5H10N2O2)

## Substrate-product pairs
* (S)-Piperazine-2-carboxamide / (S)-Piperazine-2-carboxylate (RC02596)

Name of this reaction: (S)-piperazine-2-carboxamide amidohydrolase
KEGG reaction R09649

## Enzymes
* L-proline amide hydrolase (EC 3.5.1.101)

## Cross-references
* RHEA: 26553
